Protein: RAP1B (RAP1B, member of RAS oncogene family)
Species: Homo sapiens
Database: PhosphoSitePlus regulatory sites
Protein type: G protein; G protein, monomeric; G protein, monomeric, Ras
UniProt: P61224

Modified sites with a known effect (3):
- K31 ubiquitylation: VQGIFVEkYDPTIED | domain Ras | function: molecular association, regulation | protein binding: Afadin (induced); talin 1 (disrupted); RASIP1 (induced) | note: maintains endothelial junctional integrity by regulating ROS activity | PMID 37946677
- S179 phosphorylation: PGKARKKsSCQLL__ | function: activity, induced; molecular association, regulation; protein conformation | protein binding: RAP1GDS1 (disrupted) | note: inhibits the prenylation of Rap1B | PMID 19651783; 27760305
- S180 phosphorylation: GKARKKSsCQLL___ | function: molecular association, regulation | protein binding: RAP1GDS1 (disrupted) | note: inhibits the prenylation of Rap1B | PMID 27760305
